Curated chemical-gene interactions, Comparative Toxicogenomics Database (part 3 of 20)
Organism: Mus musculus

- [Air Pollutants results in increased abundance of [Ozone co-treated with the compound]] which results in increased expression of ATP5IF1 mRNA (PMID 34911549)
- [Air Pollutants results in increased abundance of [Ozone co-treated with the compound]] which results in increased expression of ATP5MC3 mRNA (PMID 34911549)
- [Air Pollutants results in increased abundance of [Ozone co-treated with the compound]] which results in increased expression of ATP5ME mRNA (PMID 34911549)
- [Air Pollutants results in increased abundance of [Ozone co-treated with the compound]] which results in increased expression of ATP5MG mRNA (PMID 34911549)
- [Air Pollutants results in increased abundance of [Ozone co-treated with the compound]] which results in increased expression of ATP5MJ mRNA (PMID 34911549)
- [Air Pollutants results in increased abundance of [Ozone co-treated with the compound]] which results in increased expression of ATP5PB mRNA (PMID 34911549)
- [Air Pollutants results in increased abundance of [Ozone co-treated with the compound]] which results in increased expression of ATP6V0D2 mRNA (PMID 34911549)
- [Air Pollutants results in increased abundance of the compound] which results in increased expression of ATP6V0D2 mRNA (PMID 34911549)
- [Air Pollutants results in increased abundance of [Ozone co-treated with the compound]] which results in increased expression of ATP6V1G1 mRNA (PMID 34911549)
- [Air Pollutants results in increased abundance of [Ozone co-treated with the compound]] which results in increased expression of ATP6V1G3 mRNA (PMID 34911549)
- [Air Pollutants results in increased abundance of [Ozone co-treated with the compound]] which results in decreased expression of ATP7B mRNA (PMID 34911549)
- [Air Pollutants results in increased abundance of [Ozone co-treated with the compound]] which results in decreased expression of ATP8B4 mRNA (PMID 34911549)
- [Air Pollutants results in increased abundance of the compound] which results in increased expression of ATP8B4 mRNA (PMID 34911549)
- [Air Pollutants results in increased abundance of [Ozone co-treated with the compound]] which results in increased expression of AUNIP mRNA (PMID 34911549)
- [Air Pollutants results in increased abundance of [Ozone co-treated with the compound]] which results in increased expression of AURKA mRNA (PMID 34911549)
- [Air Pollutants results in increased abundance of [Ozone co-treated with the compound]] which results in increased expression of AURKB mRNA (PMID 34911549)
- [the compound results in increased abundance of Particulate Matter] which results in increased expression of AUTS2 mRNA (PMID 37981204)
- [Air Pollutants results in increased abundance of [Ozone co-treated with the compound]] which results in increased expression of AVPI1 mRNA (PMID 34911549)
- [Air Pollutants results in increased abundance of [Ozone co-treated with the compound]] which results in decreased expression of B3GALT2 mRNA (PMID 34911549)
- [Air Pollutants results in increased abundance of the compound] which results in increased expression of B3GNT7 mRNA (PMID 34911549)
- [Air Pollutants results in increased abundance of the compound] which results in increased expression of B4GALT5 mRNA (PMID 34911549)
- [Air Pollutants results in increased abundance of [Ozone co-treated with the compound]] which results in increased expression of B9D1 mRNA (PMID 34911549)
- [Air Pollutants results in increased abundance of [Ozone co-treated with the compound]] which results in decreased expression of BACH2 mRNA (PMID 34911549)
- [Air Pollutants results in increased abundance of [Ozone co-treated with the compound]] which results in decreased expression of BAG5 mRNA (PMID 34911549)
- [Air Pollutants results in increased abundance of [Ozone co-treated with the compound]] which results in decreased expression of BAIAP3 mRNA (PMID 34911549)
- [Air Pollutants results in increased abundance of [Ozone co-treated with the compound]] which results in increased expression of BAK1 mRNA (PMID 34911549)
- [Air Pollutants results in increased abundance of [Ozone co-treated with the compound]] which results in decreased expression of BAMBI mRNA (PMID 34911549)
- [Air Pollutants results in increased abundance of [Ozone co-treated with the compound]] which results in increased expression of BANF1 mRNA (PMID 34911549)
- [Air Pollutants results in increased abundance of the compound] which results in increased expression of BANP mRNA (PMID 34911549)
- [Air Pollutants results in increased abundance of [Ozone co-treated with the compound]] which results in increased expression of BARD1 mRNA (PMID 34911549)
- [Air Pollutants results in increased abundance of the compound] which results in decreased expression of BBS2 mRNA (PMID 34911549)
- [Air Pollutants results in increased abundance of [Ozone co-treated with the compound]] which results in increased expression of BBS5 mRNA (PMID 34911549)
- [Air Pollutants results in increased abundance of [Ozone co-treated with the compound]] which results in increased expression of BCAS1 mRNA (PMID 34911549)
- [Air Pollutants results in increased abundance of [Ozone co-treated with the compound]] which results in decreased expression of BCHE mRNA (PMID 34911549)
- [Air Pollutants results in increased abundance of [Ozone co-treated with the compound]] which results in decreased expression of BCKDHB mRNA (PMID 34911549)
- [Air Pollutants results in increased abundance of [Ozone co-treated with the compound]] which results in decreased expression of BCL11A mRNA (PMID 34911549)
- [Air Pollutants results in increased abundance of [Ozone co-treated with the compound]] which results in decreased expression of BCL11B mRNA (PMID 34911549)
- [Air Pollutants results in increased abundance of [Ozone co-treated with the compound]] which results in decreased expression of BCL2 mRNA (PMID 34911549)
- [Air Pollutants results in increased abundance of [Ozone co-treated with the compound]] which results in decreased expression of BCL2L11 mRNA (PMID 34911549)
- [Air Pollutants results in increased abundance of [Ozone co-treated with the compound]] which results in increased expression of BCL2L12 mRNA (PMID 34911549)
- [Air Pollutants results in increased abundance of [Ozone co-treated with the compound]] which results in increased expression of BCL3 mRNA (PMID 34911549)
- [Air Pollutants results in increased abundance of [Ozone co-treated with the compound]] which results in decreased expression of BDKRB2 mRNA (PMID 34911549)
- [Air Pollutants results in increased abundance of [Ozone co-treated with the compound]] which results in decreased expression of BDNF mRNA (PMID 34911549)
- [Air Pollutants results in increased abundance of [Ozone co-treated with the compound]] which results in decreased expression of BEND5 mRNA (PMID 34911549)
- [Air Pollutants results in increased abundance of [Ozone co-treated with the compound]] which results in decreased expression of BEX2 mRNA (PMID 34911549)
- [Air Pollutants results in increased abundance of [Ozone co-treated with the compound]] which results in increased expression of BEX3 mRNA (PMID 34911549)
- [Air Pollutants results in increased abundance of the compound] which results in increased expression of BGN mRNA (PMID 34911549)
- [Air Pollutants results in increased abundance of [Ozone co-treated with the compound]] which results in increased expression of BHLHA15 mRNA (PMID 34911549)
- [Air Pollutants results in increased abundance of [Ozone co-treated with the compound]] which results in increased expression of BHLHE40 mRNA (PMID 34911549)
- [Air Pollutants results in increased abundance of [Ozone co-treated with the compound]] which results in increased expression of BICD1 mRNA (PMID 34911549)
- [Air Pollutants results in increased abundance of [Ozone co-treated with the compound]] which results in decreased expression of BIN2 mRNA (PMID 34911549)
- [Air Pollutants results in increased abundance of [Ozone co-treated with the compound]] which results in increased expression of BIRC5 mRNA (PMID 34911549)
- [Air Pollutants results in increased abundance of [Ozone co-treated with the compound]] which results in decreased expression of BLK mRNA (PMID 34911549)
- [Air Pollutants results in increased abundance of [Ozone co-treated with the compound]] which results in increased expression of BLM mRNA (PMID 34911549)
- [Air Pollutants results in increased abundance of [Ozone co-treated with the compound]] which results in increased expression of BLOC1S2 mRNA (PMID 34911549)
- [Air Pollutants results in increased abundance of [Ozone co-treated with the compound]] which results in increased expression of BLVRA mRNA (PMID 34911549)
- [Air Pollutants results in increased abundance of [Ozone co-treated with the compound]] which results in increased expression of BLVRB mRNA (PMID 34911549)
- [Air Pollutants results in increased abundance of [Ozone co-treated with the compound]] which results in decreased expression of BMF mRNA (PMID 34911549)
- [Air Pollutants results in increased abundance of [Ozone co-treated with the compound]] which results in increased expression of BMP1 mRNA (PMID 34911549)
- [Air Pollutants results in increased abundance of [Ozone co-treated with the compound]] which results in decreased expression of BMP3 mRNA (PMID 34911549)
- [Air Pollutants results in increased abundance of [Ozone co-treated with the compound]] which results in decreased expression of BMP6 mRNA (PMID 34911549)
- [the compound results in increased abundance of Particulate Matter] which results in decreased expression of BMP6 mRNA (PMID 37981204)
- [Air Pollutants results in increased abundance of [Ozone co-treated with the compound]] which results in decreased expression of BMPR2 mRNA (PMID 34911549)
- [Air Pollutants results in increased abundance of [Ozone co-treated with the compound]] which results in decreased expression of BOC mRNA (PMID 34911549)
- [Air Pollutants results in increased abundance of [Ozone co-treated with the compound]] which results in increased expression of BOK mRNA (PMID 34911549)
- [Air Pollutants results in increased abundance of [Ozone co-treated with the compound]] which results in increased expression of BOLA1 mRNA (PMID 34911549)
- [Air Pollutants results in increased abundance of [Ozone co-treated with the compound]] which results in increased expression of BORA mRNA (PMID 34911549)
- [Air Pollutants results in increased abundance of [Ozone co-treated with the compound]] which results in decreased expression of BPGM mRNA (PMID 34911549)
- [Air Pollutants results in increased abundance of the compound] which results in increased expression of BPGM mRNA (PMID 34911549)
- [the compound results in increased abundance of Particulate Matter] which results in increased expression of BPIFA1 mRNA (PMID 37981204)
- [Air Pollutants results in increased abundance of [Ozone co-treated with the compound]] which results in increased expression of BPIFB1 mRNA (PMID 34911549)
- [Air Pollutants results in increased abundance of [Ozone co-treated with the compound]] which results in increased expression of BRCA1 mRNA (PMID 34911549)
- [Air Pollutants results in increased abundance of the compound] which results in increased expression of BRCA1 mRNA (PMID 34911549)
- [Air Pollutants results in increased abundance of [Ozone co-treated with the compound]] which results in increased expression of BRD7 mRNA (PMID 34911549)
- [Air Pollutants results in increased abundance of [Ozone co-treated with the compound]] which results in increased expression of BRI3BP mRNA (PMID 34911549)
- [Air Pollutants results in increased abundance of [Ozone co-treated with the compound]] which results in increased expression of BRIP1 mRNA (PMID 34911549)
- [Air Pollutants results in increased abundance of [Ozone co-treated with the compound]] which results in decreased expression of BTBD3 mRNA (PMID 34911549)
- [Air Pollutants results in increased abundance of [Ozone co-treated with the compound]] which results in decreased expression of BTBD6 mRNA (PMID 34911549)
- [Air Pollutants results in increased abundance of the compound] which results in decreased expression of BTBD6 mRNA (PMID 34911549)
- [Air Pollutants results in increased abundance of [Ozone co-treated with the compound]] which results in increased expression of BTF3L4 mRNA (PMID 34911549)
- [Air Pollutants results in increased abundance of [Ozone co-treated with the compound]] which results in decreased expression of BTK mRNA (PMID 34911549)
- [Air Pollutants results in increased abundance of [Ozone co-treated with the compound]] which results in decreased expression of BTLA mRNA (PMID 34911549)
- [Air Pollutants results in increased abundance of [Ozone co-treated with the compound]] which results in increased expression of BUB1 mRNA (PMID 34911549)
- [Air Pollutants results in increased abundance of [Ozone co-treated with the compound]] which results in increased expression of BUB1B mRNA (PMID 34911549)
- [Air Pollutants results in increased abundance of [Ozone co-treated with the compound]] which results in increased expression of BUD31 mRNA (PMID 34911549)
- [Air Pollutants results in increased abundance of [Ozone co-treated with the compound]] which results in increased expression of BZW2 mRNA (PMID 34911549)
- [Air Pollutants results in increased abundance of [Ozone co-treated with the compound]] which results in increased expression of C1QBP mRNA (PMID 34911549)
- [Air Pollutants results in increased abundance of [Ozone co-treated with the compound]] which results in decreased expression of C1QTNF2 mRNA (PMID 34911549)
- [Air Pollutants results in increased abundance of [Ozone co-treated with the compound]] which results in increased expression of C1QTNF6 mRNA (PMID 34911549)
- [Air Pollutants results in increased abundance of [Ozone co-treated with the compound]] which results in decreased expression of C1QTNF7 mRNA (PMID 34911549)
- [Air Pollutants results in increased abundance of [Ozone co-treated with the compound]] which results in increased expression of C1RL mRNA (PMID 34911549)
- [Air Pollutants results in increased abundance of [Ozone co-treated with the compound]] which results in decreased expression of C1S1 mRNA (PMID 34911549)
- [Air Pollutants results in increased abundance of [Ozone co-treated with the compound]] which results in decreased expression of C2 mRNA (PMID 34911549)
- [Air Pollutants results in increased abundance of [Ozone co-treated with the compound]] which results in decreased expression of C3 mRNA (PMID 34911549)
- [Air Pollutants results in increased abundance of [Ozone co-treated with the compound]] which results in decreased expression of C5AR1 mRNA (PMID 34911549)
- [Air Pollutants results in increased abundance of the compound] which results in increased expression of C5AR1 mRNA (PMID 34911549)
- [Air Pollutants results in increased abundance of [Ozone co-treated with the compound]] which results in decreased expression of C6 mRNA (PMID 34911549)
- [Air Pollutants results in increased abundance of [Ozone co-treated with the compound]] which results in decreased expression of C7 mRNA (PMID 34911549)
- [Air Pollutants results in increased abundance of [Ozone co-treated with the compound]] which results in increased expression of CABCOCO1 mRNA (PMID 34911549)
- [Air Pollutants results in increased abundance of [Ozone co-treated with the compound]] which results in decreased expression of CABLES1 mRNA (PMID 34911549)
- [Air Pollutants results in increased abundance of [Ozone co-treated with the compound]] which results in decreased expression of CACNA1A mRNA (PMID 34911549)
- [Air Pollutants results in increased abundance of [Ozone co-treated with the compound]] which results in decreased expression of CACNA1E mRNA (PMID 34911549)
- [Air Pollutants results in increased abundance of [Ozone co-treated with the compound]] which results in decreased expression of CACNA1G mRNA (PMID 34911549)
- [Air Pollutants results in increased abundance of [Ozone co-treated with the compound]] which results in increased expression of CAGE1 mRNA (PMID 34911549)
- [Air Pollutants results in increased abundance of [Ozone co-treated with the compound]] which results in increased expression of CALCA mRNA (PMID 34911549)
- [Air Pollutants results in increased abundance of [Ozone co-treated with the compound]] which results in increased expression of CALCOCO2 mRNA (PMID 34911549)
- [Air Pollutants results in increased abundance of [Ozone co-treated with the compound]] which results in decreased expression of CALHM2 mRNA (PMID 34911549)
- [Air Pollutants results in increased abundance of [Ozone co-treated with the compound]] which results in decreased expression of CALML3 mRNA (PMID 34911549)
- [Air Pollutants results in increased abundance of [Ozone co-treated with the compound]] which results in decreased expression of CAMK2N1 mRNA (PMID 34911549)
- [Air Pollutants results in increased abundance of [Ozone co-treated with the compound]] which results in decreased expression of CAP2 mRNA (PMID 34911549)
- [Air Pollutants results in increased abundance of [Ozone co-treated with the compound]] which results in decreased expression of CAPN3 mRNA (PMID 34911549)
- [Air Pollutants results in increased abundance of [Ozone co-treated with the compound]] which results in increased expression of CAPN6 mRNA (PMID 34911549)
- [Air Pollutants results in increased abundance of [Ozone co-treated with the compound]] which results in increased expression of CAPS2 mRNA (PMID 34911549)
- [Air Pollutants results in increased abundance of [Ozone co-treated with the compound]] which results in increased expression of CAPSL mRNA (PMID 34911549)
- [Air Pollutants results in increased abundance of [Ozone co-treated with the compound]] which results in increased expression of CAR13 mRNA (PMID 34911549)
- [Air Pollutants results in increased abundance of [Ozone co-treated with the compound]] which results in decreased expression of CAR14 mRNA (PMID 34911549)
- [Air Pollutants results in increased abundance of [Ozone co-treated with the compound]] which results in decreased expression of CARD10 mRNA (PMID 34911549)
- [Air Pollutants results in increased abundance of [Ozone co-treated with the compound]] which results in decreased expression of CARD11 mRNA (PMID 34911549)
- [Air Pollutants results in increased abundance of the compound] which results in increased expression of CARD11 mRNA (PMID 34911549)
- [Air Pollutants results in increased abundance of [Ozone co-treated with the compound]] which results in decreased expression of CARD6 mRNA (PMID 34911549)
- [Air Pollutants results in increased abundance of [Ozone co-treated with the compound]] which results in increased expression of CARS1 mRNA (PMID 34911549)
- [Air Pollutants results in increased abundance of [Ozone co-treated with the compound]] which results in decreased expression of CASKIN2 mRNA (PMID 34911549)
- [Air Pollutants results in increased abundance of [Ozone co-treated with the compound]] which results in decreased expression of CASP1 mRNA (PMID 34911549)
- [Air Pollutants results in increased abundance of [Ozone co-treated with the compound]] which results in decreased expression of CASQ1 mRNA (PMID 34911549)
- [Air Pollutants results in increased abundance of the compound] which results in decreased expression of CASQ1 mRNA (PMID 34911549)
- [Air Pollutants results in increased abundance of [Ozone co-treated with the compound]] which results in decreased expression of CAT mRNA (PMID 34911549)
- [Air Pollutants results in increased abundance of [Ozone co-treated with the compound]] which results in decreased expression of CAV1 mRNA (PMID 34911549)
- [Air Pollutants results in increased abundance of [Ozone co-treated with the compound]] which results in decreased expression of CAVIN2 mRNA (PMID 34911549)
- [Air Pollutants results in increased abundance of [Ozone co-treated with the compound]] which results in increased expression of CBARP mRNA (PMID 34911549)
- [Air Pollutants results in increased abundance of [Ozone co-treated with the compound]] which results in decreased expression of CBFA2T3 mRNA (PMID 34911549)
- [Air Pollutants results in increased abundance of [Ozone co-treated with the compound]] which results in increased expression of CBLC mRNA (PMID 34911549)
- [Air Pollutants results in increased abundance of [Ozone co-treated with the compound]] which results in decreased expression of CBR2 mRNA (PMID 34911549)
- [Air Pollutants results in increased abundance of [Ozone co-treated with the compound]] which results in increased expression of CBR3 mRNA (PMID 34911549)
- [Air Pollutants results in increased abundance of [Ozone co-treated with the compound]] which results in increased expression of CBR4 mRNA (PMID 34911549)
- [Air Pollutants results in increased abundance of the compound] which results in increased expression of CBX4 mRNA (PMID 34911549)
- [Air Pollutants results in increased abundance of [Ozone co-treated with the compound]] which results in increased expression of CBX5 mRNA (PMID 34911549)
- [Air Pollutants results in increased abundance of the compound] which results in increased expression of CBX5 mRNA (PMID 34911549)
- [Air Pollutants results in increased abundance of [Ozone co-treated with the compound]] which results in decreased expression of CBX7 mRNA (PMID 34911549)
- [Air Pollutants results in increased abundance of [Ozone co-treated with the compound]] which results in increased expression of CBY1 mRNA (PMID 34911549)
- [Air Pollutants results in increased abundance of [Ozone co-treated with the compound]] which results in increased expression of CCDC103 mRNA (PMID 34911549)
- [Air Pollutants results in increased abundance of [Ozone co-treated with the compound]] which results in increased expression of CCDC122 mRNA (PMID 34911549)
- [Air Pollutants results in increased abundance of [Ozone co-treated with the compound]] which results in increased expression of CCDC158 mRNA (PMID 34911549)
- [Air Pollutants results in increased abundance of [Ozone co-treated with the compound]] which results in increased expression of CCDC18 mRNA (PMID 34911549)
- [Air Pollutants results in increased abundance of [Ozone co-treated with the compound]] which results in decreased expression of CCDC184 mRNA (PMID 34911549)
- [Air Pollutants results in increased abundance of [Ozone co-treated with the compound]] which results in increased expression of CCDC25 mRNA (PMID 34911549)
- [Air Pollutants results in increased abundance of [Ozone co-treated with the compound]] which results in increased expression of CCDC34 mRNA (PMID 34911549)
- [Air Pollutants results in increased abundance of [Ozone co-treated with the compound]] which results in increased expression of CCDC39 mRNA (PMID 34911549)
- [Air Pollutants results in increased abundance of [Ozone co-treated with the compound]] which results in decreased expression of CCDC42 mRNA (PMID 34911549)
- [Air Pollutants results in increased abundance of [Ozone co-treated with the compound]] which results in increased expression of CCDC57 mRNA (PMID 34911549)
- [Air Pollutants results in increased abundance of [Ozone co-treated with the compound]] which results in increased expression of CCDC61 mRNA (PMID 34911549)
- [Air Pollutants results in increased abundance of [Ozone co-treated with the compound]] which results in increased expression of CCDC65 mRNA (PMID 34911549)
- [Air Pollutants results in increased abundance of [Ozone co-treated with the compound]] which results in increased expression of CCDC77 mRNA (PMID 34911549)
- [Air Pollutants results in increased abundance of [Ozone co-treated with the compound]] which results in increased expression of CCDC78 mRNA (PMID 34911549)
- [Air Pollutants results in increased abundance of [Ozone co-treated with the compound]] which results in decreased expression of CCDC85A mRNA (PMID 34911549)
- [Air Pollutants results in increased abundance of [Ozone co-treated with the compound]] which results in increased expression of CCDC86 mRNA (PMID 34911549)
- [Air Pollutants results in increased abundance of [Ozone co-treated with the compound]] which results in increased expression of CCDC87 mRNA (PMID 34911549)
- [Air Pollutants results in increased abundance of [Ozone co-treated with the compound]] which results in increased expression of CCDC89 mRNA (PMID 34911549)
- [Air Pollutants results in increased abundance of [Ozone co-treated with the compound]] which results in decreased expression of CCDC9 mRNA (PMID 34911549)
- [Air Pollutants results in increased abundance of [Ozone co-treated with the compound]] which results in increased expression of CCDC96 mRNA (PMID 34911549)
- [Air Pollutants results in increased abundance of [Ozone co-treated with the compound]] which results in increased expression of CCL12 mRNA (PMID 34911549)
- [Air Pollutants results in increased abundance of [Ozone co-treated with the compound]] which results in increased expression of CCL17 mRNA (PMID 34911549)
- [Air Pollutants results in increased abundance of [Ozone co-treated with the compound]] which results in increased expression of CCL2 mRNA (PMID 34911549)
- Y 27632 inhibits the reaction [the compound results in increased expression of CCL2 protein] (PMID 33792148)
- [Air Pollutants results in increased abundance of [Ozone co-treated with the compound]] which results in decreased expression of CCL21A mRNA (PMID 34911549)
- [Air Pollutants results in increased abundance of the compound] which results in decreased expression of CCL21B mRNA (PMID 34911549)
- [Air Pollutants results in increased abundance of [Ozone co-treated with the compound]] which results in decreased expression of CCL21D mRNA (PMID 34911549)
- [Air Pollutants results in increased abundance of the compound] which results in increased expression of CCL21D mRNA (PMID 34911549)
- [Air Pollutants results in increased abundance of [Ozone co-treated with the compound]] which results in increased expression of CCL22 mRNA (PMID 34911549)
- [Air Pollutants results in increased abundance of [Ozone co-treated with the compound]] which results in decreased expression of CCL5 mRNA (PMID 34911549)
- [Air Pollutants results in increased abundance of [Ozone co-treated with the compound]] which results in increased expression of CCL6 mRNA (PMID 34911549)
- [Air Pollutants results in increased abundance of the compound] which results in increased expression of CCL6 mRNA (PMID 34911549)
- [Air Pollutants results in increased abundance of [Ozone co-treated with the compound]] which results in increased expression of CCL7 mRNA (PMID 34911549)
- [Air Pollutants results in increased abundance of the compound] which results in increased expression of CCL9 mRNA (PMID 34911549)
- [Air Pollutants results in increased abundance of [Ozone co-treated with the compound]] which results in increased expression of CCN1 mRNA (PMID 34911549)
- [Air Pollutants results in increased abundance of [Ozone co-treated with the compound]] which results in increased expression of CCN4 mRNA (PMID 34911549)
- [Air Pollutants results in increased abundance of [Ozone co-treated with the compound]] which results in decreased expression of CCN5 mRNA (PMID 34911549)
- [Air Pollutants results in increased abundance of the compound] which results in decreased expression of CCN5 mRNA (PMID 34911549)
- [Air Pollutants results in increased abundance of [Ozone co-treated with the compound]] which results in increased expression of CCNA1 mRNA (PMID 34911549)
- [Air Pollutants results in increased abundance of [Ozone co-treated with the compound]] which results in increased expression of CCNA2 mRNA (PMID 34911549)
- [Air Pollutants results in increased abundance of [Ozone co-treated with the compound]] which results in increased expression of CCNB1 mRNA (PMID 34911549)
- [Air Pollutants results in increased abundance of [Ozone co-treated with the compound]] which results in increased expression of CCNB2 mRNA (PMID 34911549)
- [Air Pollutants results in increased abundance of [Ozone co-treated with the compound]] which results in increased expression of CCND1 mRNA (PMID 34911549)
- [Air Pollutants results in increased abundance of [Ozone co-treated with the compound]] which results in increased expression of CCNE1 mRNA (PMID 34911549)
- [Air Pollutants results in increased abundance of [Ozone co-treated with the compound]] which results in increased expression of CCNE2 mRNA (PMID 34911549)
- [Air Pollutants results in increased abundance of [Ozone co-treated with the compound]] which results in increased expression of CCNF mRNA (PMID 34911549)
- [Air Pollutants results in increased abundance of [Ozone co-treated with the compound]] which results in decreased expression of CCNL2 mRNA (PMID 34911549)
- [Air Pollutants results in increased abundance of [Ozone co-treated with the compound]] which results in increased expression of CCNO mRNA (PMID 34911549)
- [Air Pollutants results in increased abundance of [Ozone co-treated with the compound]] which results in increased expression of CCR1 mRNA (PMID 34911549)
- [Air Pollutants results in increased abundance of the compound] which results in increased expression of CCR1 mRNA (PMID 34911549)
- [Air Pollutants results in increased abundance of [Ozone co-treated with the compound]] which results in decreased expression of CCR2 mRNA (PMID 34911549)
- [Air Pollutants results in increased abundance of [Ozone co-treated with the compound]] which results in decreased expression of CCR7 mRNA (PMID 34911549)

Compound: Soot (MeSH D053260)
